One subsystem of iEC1344_C, a genome-scale metabolic model of Escherichia coli C: 234 reactions and 24 genes (part 2 of 2).
The model file names no subsystems; reactions are grouped by the subsystem or pathway that their identifiers have in BiGG, VMH, KEGG or MetaCyc, so a group may be only a fragment of its pathway.

119. Lysophospholipase L2 (2-acylglycerophosphotidate, n-C18:0), EC 3.1.1.5
   2-octadecanoyl-sn-glycerol 3-phosphate + H2O -> Glycerol 3-phosphate + 2 H+ + Octadecanoate (n-C18:0)  (cytosol)
   Genes: PldB
   MetaNetX MNXR101167

120. Lysophospholipase L2 (2-acylglycerophosphotidate, n-C18:1)
   2-octadec-11-enoyl-sn-glycerol 3-phosphate + H2O -> Glycerol 3-phosphate + 2 H+ + Octadecenoate (n-C18:1)  (cytosol)
   Genes: PldB
   MetaNetX MNXR101168

121. Lysophospholipase L2 (2-acylglycerophosphoethanolamine, n-C12:0)
   2-Acyl-sn-glycero-3-phosphoethanolamine (n-C12:0) + H2O -> Dodecanoate (n-C12:0) + Sn-Glycero-3-phosphoethanolamine + H+  (cytosol)
   Genes: PldB
   MetaNetX MNXR101183

122. Lysophospholipase L2 (2-acylglycerophosphoethanolamine, n-C14:0)
   2-Acyl-sn-glycero-3-phosphoethanolamine (n-C14:0) + H2O -> Sn-Glycero-3-phosphoethanolamine + H+ + Tetradecanoate (n-C14:0)  (cytosol)
   Genes: PldB
   MetaNetX MNXR101184

123. Lysophospholipase L2 (2-acylglycerophosphoethanolamine, n-C14:1)
   2-Acyl-sn-glycero-3-phosphoethanolamine (n-C14:1) + H2O -> Sn-Glycero-3-phosphoethanolamine + H+ + Tetradecenoate (n-C14:1)  (cytosol)
   Genes: PldB
   MetaNetX MNXR101185

124. Lysophospholipase L2 (2-acylglycerophosphoethanolamine, n-C16:0), EC 3.1.1.5
   2-Acyl-sn-glycero-3-phosphoethanolamine (n-C16:0) + H2O -> Sn-Glycero-3-phosphoethanolamine + H+ + Hexadecanoate (n-C16:0)  (cytosol)
   Genes: PldB
   MetaNetX MNXR101186

125. Lysophospholipase L2 (2-acylglycerophosphoethanolamine, n-C16:1)
   2-Acyl-sn-glycero-3-phosphoethanolamine (n-C16:1) + H2O -> Sn-Glycero-3-phosphoethanolamine + H+ + Hexadecenoate (n-C16:1)  (cytosol)
   Genes: PldB
   MetaNetX MNXR101187

126. Lysophospholipase L2 (2-acylglycerophosphoethanolamine, n-C18:0), EC 3.1.1.5
   2-Acyl-sn-glycero-3-phosphoethanolamine (n-C18:0) + H2O -> Sn-Glycero-3-phosphoethanolamine + H+ + Octadecanoate (n-C18:0)  (cytosol)
   Genes: PldB
   MetaNetX MNXR101188

127. Lysophospholipase L2 (2-acylglycerophosphoethanolamine, n-C18:1)
   2-Acyl-sn-glycero-3-phosphoethanolamine (n-C18:1) + H2O -> Sn-Glycero-3-phosphoethanolamine + H+ + Octadecenoate (n-C18:1)  (cytosol)
   Genes: PldB
   MetaNetX MNXR101189

128. Lysophospholipase L2 (2-acylglycerophosphoglycerol, n-C12:0)
   2-Acyl-sn-glycero-3-phosphoglycerol (n-C12:0) + H2O -> Dodecanoate (n-C12:0) + Glycerophosphoglycerol + H+  (cytosol)
   Genes: PldB
   MetaNetX MNXR101190

129. Lysophospholipase L2 (2-acylglycerophosphoglycerol, n-C14:0)
   2-Acyl-sn-glycero-3-phosphoglycerol (n-C14:0) + H2O -> Glycerophosphoglycerol + H+ + Tetradecanoate (n-C14:0)  (cytosol)
   Genes: PldB
   MetaNetX MNXR101191

130. Lysophospholipase L2 (2-acylglycerophosphoglycerol, n-C14:1)
   2-Acyl-sn-glycero-3-phosphoglycerol (n-C14:1) + H2O -> Glycerophosphoglycerol + H+ + Tetradecenoate (n-C14:1)  (cytosol)
   Genes: PldB
   MetaNetX MNXR101192

131. Lysophospholipase L2 (2-acylglycerophosphoglycerol, n-C16:0)
   2-Acyl-sn-glycero-3-phosphoglycerol (n-C16:0) + H2O -> Glycerophosphoglycerol + H+ + Hexadecanoate (n-C16:0)  (cytosol)
   Genes: PldB
   MetaNetX MNXR101193

132. Lysophospholipase L2 (2-acylglycerophosphoglycerol, n-C16:1)
   2-Acyl-sn-glycero-3-phosphoglycerol (n-C16:1) + H2O -> Glycerophosphoglycerol + H+ + Hexadecenoate (n-C16:1)  (cytosol)
   Genes: PldB
   MetaNetX MNXR101194

133. Lysophospholipase L2 (2-acylglycerophosphoglycerol, n-C18:0)
   2-Acyl-sn-glycero-3-phosphoglycerol (n-C18:0) + H2O -> Glycerophosphoglycerol + H+ + Octadecanoate (n-C18:0)  (cytosol)
   Genes: PldB
   MetaNetX MNXR101195

134. Lysophospholipase L2 (2-acylglycerophosphoglycerol, n-C18:1)
   2-Acyl-sn-glycero-3-phosphoglycerol (n-C18:1) + H2O -> Glycerophosphoglycerol + H+ + Octadecenoate (n-C18:1)  (cytosol)
   Genes: PldB
   MetaNetX MNXR101196

135. Glycerophosphodiester phosphodiesterase (Glycerophosphocholine), EC 3.1.4.46, 3.1.4.2
   Sn-Glycero-3-phosphocholine + H2O -> Choline + Glycerol 3-phosphate + H+  (cytosol)
   Genes: UgpQ
   Rhea 16061, 16063; KEGG R01030; MetaNetX MNXR100410

136. Glycerophosphodiester phosphodiesterase (Glycerophosphocholine), EC 3.1.4.46, 3.1.4.2
   Sn-Glycero-3-phosphocholine + H2O -> Choline + Glycerol 3-phosphate + H+  (periplasm)
   Genes: GlpQ
   Rhea 16061, 16063; KEGG R01030; MetaNetX MNXR100410

137. Glycerophosphodiester phosphodiesterase (Glycerophosphoserine), EC 3.1.4.46
   Glycerophosphoserine + H2O -> Glycerol 3-phosphate + H+ + L-Serine  (cytosol)
   Genes: UgpQ
   Rhea 29877, 29875; MetaNetX MNXR100412

138. Glycerophosphodiester phosphodiesterase (Glycerophosphoserine), EC 3.1.4.46
   Glycerophosphoserine + H2O -> Glycerol 3-phosphate + H+ + L-Serine  (periplasm)
   Genes: GlpQ
   Rhea 29877, 29875; MetaNetX MNXR100412

139. Glycerophosphodiester phosphodiesterase (Glycerophosphoinositol), EC 3.1.4.44
   Sn-Glycero-3-phospho-1-inositol + H2O -> Glycerol 3-phosphate + H+ + Myo-Inositol  (cytosol)
   Genes: UgpQ
   Rhea 16502, 16501; KEGG R01193; MetaNetX MNXR100414

140. Glycerophosphodiester phosphodiesterase (Glycerophosphoinositol), EC 3.1.4.44
   Sn-Glycero-3-phospho-1-inositol + H2O -> Glycerol 3-phosphate + H+ + Myo-Inositol  (periplasm)
   Genes: GlpQ
   Rhea 16502, 16501; KEGG R01193; MetaNetX MNXR100414

141. Phosphatidylglycerol phosphate phosphatase (periplasm, n-C14:0), EC 3.1.3.27
   H2O + Phosphatidylglycerophosphate (didodecanoyl, n-C12:0) -> Phosphatidylglycerol (didodecanoyl, n-C12:0) + Phosphate  (periplasm)
   Genes: PgpA or PgpB
   MetaNetX MNXR102560

142. Cardiolipin synthase (periplasmic, n-C12:0)
   2 Phosphatidylglycerol (didodecanoyl, n-C12:0) <-> Cardiolipin (tetradodecanoyl, n-C12:0) + Glycerol  (periplasm)
   Genes: YbhO or Cls
   MetaNetX MNXR96781

143. Cardiolipin hydrolase (periplasm, n-C12:0)
   Cardiolipin (tetradodecanoyl, n-C12:0) + H2O -> H+ + 1,2-didodecanoyl-sn-glycerol 3-phosphate + Phosphatidylglycerol (didodecanoyl, n-C12:0)  (periplasm)
   MetaNetX MNXR96774

144. Phosphatidate phosphatase (periplasmic, n-C12:0)
   H2O + 1,2-didodecanoyl-sn-glycerol 3-phosphate -> 1,2-Diacyl-sn-glycerol (didodecanoyl, n-C12:0) + Phosphate  (periplasm)
   Genes: PgpB
   MetaNetX MNXR102347

145. Phospholipase A1 (phosphatidate, n-C12:0) (periplasm), EC 3.1.1.32
   H2O + 1,2-didodecanoyl-sn-glycerol 3-phosphate -> 2-dodecanoyl-sn-glycerol 3-phosphate + Dodecanoate (n-C12:0)  (periplasm)
   Genes: PldA
   MetaNetX MNXR102967

146. Phospholipase A2 (phosphatidate, n-C12:0) (periplasm), EC 3.1.1.4
   H2O + 1,2-didodecanoyl-sn-glycerol 3-phosphate -> 1-dodecanoyl-sn-glycerol 3-phosphate + Dodecanoate (n-C12:0) + H+  (periplasm)
   Genes: PldA
   MetaNetX MNXR102989

147. Lysophospholipase L1 (2-acylglycerophosphotidate, n-C12:0) (periplasm), EC 3.1.1.5
   1-dodecanoyl-sn-glycerol 3-phosphate + H2O -> Dodecanoate (n-C12:0) + Glycerol 3-phosphate + H+  (periplasm)
   Genes: TesA
   MetaNetX MNXR101141

148. Phospholipase A1 (phosphatidylglycerol, n-C12:0) (periplasm)
   H2O + Phosphatidylglycerol (didodecanoyl, n-C12:0) -> 2-Acyl-sn-glycero-3-phosphoglycerol (n-C12:0) + Dodecanoate (n-C12:0) + H+  (periplasm)
   Genes: PldA
   MetaNetX MNXR102981

149. Phospholipase A2 (phosphatidylglycerol, n-C12:0) (periplasm)
   H2O + Phosphatidylglycerol (didodecanoyl, n-C12:0) -> 1-Acyl-sn-glycero-3-phosphoglycerol (n-C12:0) + Dodecanoate (n-C12:0) + H+  (periplasm)
   Genes: PldA
   MetaNetX MNXR103003

150. Lysophospholipase L1 (2-acylglycerophosphoglycerol, n-C12:0) (periplasm)
   1-Acyl-sn-glycero-3-phosphoglycerol (n-C12:0) + H2O -> Dodecanoate (n-C12:0) + Glycerophosphoglycerol + H+  (periplasm)
   Genes: TesA
   MetaNetX MNXR101155

151. Glycerophosphodiester phosphodiesterase (Glycerophosphoglycerol), EC 3.1.4.46
   Glycerophosphoglycerol + H2O -> Glycerol 3-phosphate + Glycerol + H+  (periplasm)
   Genes: GlpQ
   MetaNetX MNXR100413

152. Cardiolipin synthase (periplasmic, n-C14:0)
   2 Phosphatidylglycerol (ditetradecanoyl, n-C14:0) <-> Cardiolipin (tetratetradecanoyl, n-C14:0) + Glycerol  (periplasm)
   Genes: Cls or YbhO
   MetaNetX MNXR96782

153. Cardiolipin hydrolase (periplasm, n-C14:0)
   Cardiolipin (tetratetradecanoyl, n-C14:0) + H2O -> H+ + 1,2-ditetradecanoyl-sn-glycerol 3-phosphate + Phosphatidylglycerol (ditetradecanoyl, n-C14:0)  (periplasm)
   MetaNetX MNXR96775

154. Phosphatidate phosphatase (periplasmic, n-C14:0)
   H2O + 1,2-ditetradecanoyl-sn-glycerol 3-phosphate -> 1,2-Diacyl-sn-glycerol (ditetradecanoyl, n-C14:0) + Phosphate  (periplasm)
   Genes: PgpB
   MetaNetX MNXR102348

155. Phospholipase A1 (phosphatidate, n-C14:0) (periplasm), EC 3.1.1.32
   H2O + 1,2-ditetradecanoyl-sn-glycerol 3-phosphate -> 2-tetradecanoyl-sn-glycerol 3-phosphate + Tetradecanoate (n-C14:0)  (periplasm)
   Genes: PldA
   MetaNetX MNXR102968

156. Phospholipase A2 (phosphatidate, n-C14:0) (periplasm), EC 3.1.1.4
   H2O + 1,2-ditetradecanoyl-sn-glycerol 3-phosphate -> 1-tetradecanoyl-sn-glycerol 3-phosphate + H+ + Tetradecanoate (n-C14:0)  (periplasm)
   Genes: PldA
   MetaNetX MNXR102990

157. Lysophospholipase L1 (2-acylglycerophosphotidate, n-C14:0) (periplasm), EC 3.1.1.5
   1-tetradecanoyl-sn-glycerol 3-phosphate + H2O -> Glycerol 3-phosphate + H+ + Tetradecanoate (n-C14:0)  (periplasm)
   Genes: TesA
   MetaNetX MNXR101142

158. Phospholipase A1 (phosphatidylglycerol, n-C14:0) (periplasm)
   H2O + Phosphatidylglycerol (ditetradecanoyl, n-C14:0) -> 2-Acyl-sn-glycero-3-phosphoglycerol (n-C14:0) + H+ + Tetradecanoate (n-C14:0)  (periplasm)
   Genes: PldA
   MetaNetX MNXR102982

159. Phospholipase A2 (phosphatidylglycerol, n-C14:0) (periplasm)
   H2O + Phosphatidylglycerol (ditetradecanoyl, n-C14:0) -> 1-Acyl-sn-glycero-3-phosphoglycerol (n-C14:0) + H+ + Tetradecanoate (n-C14:0)  (periplasm)
   Genes: PldA
   MetaNetX MNXR103004

160. Lysophospholipase L1 (2-acylglycerophosphoglycerol, n-C14:0) (periplasm)
   1-Acyl-sn-glycero-3-phosphoglycerol (n-C14:0) + H2O -> Glycerophosphoglycerol + H+ + Tetradecanoate (n-C14:0)  (periplasm)
   Genes: TesA
   MetaNetX MNXR101156

161. Cardiolipin synthase (periplasmic, n-C14:1)
   2 Phosphatidylglycerol (ditetradec-7-enoyl, n-C14:1) <-> Cardiolipin (tetratetradec-7-enoyl, n-C14:1) + Glycerol  (periplasm)
   Genes: YbhO or Cls
   MetaNetX MNXR96783

162. Cardiolipin hydrolase (periplasm, n-C14:1)
   Cardiolipin (tetratetradec-7-enoyl, n-C14:1) + H2O -> H+ + 1,2-ditetradec-7-enoyl-sn-glycerol 3-phosphate + Phosphatidylglycerol (ditetradec-7-enoyl, n-C14:1)  (periplasm)
   MetaNetX MNXR96776

163. Phosphatidate phosphatase (periplasmic, n-C14:1)
   H2O + 1,2-ditetradec-7-enoyl-sn-glycerol 3-phosphate -> 1,2-Diacyl-sn-glycerol (ditetradec-7-enoyl, n-C14:1) + Phosphate  (periplasm)
   Genes: PgpB
   MetaNetX MNXR102349

164. Phospholipase A1 (phosphatidate, n-C14:1) (periplasm), EC 3.1.1.32
   H2O + 1,2-ditetradec-7-enoyl-sn-glycerol 3-phosphate -> 2-tetradec-7-enoyl-sn-glycerol 3-phosphate + Tetradecenoate (n-C14:1)  (periplasm)
   Genes: PldA
   MetaNetX MNXR102969

165. Phospholipase A2 (phosphatidate, n-C14:1) (periplasm), EC 3.1.1.4
   H2O + 1,2-ditetradec-7-enoyl-sn-glycerol 3-phosphate -> 1-tetradec-7-enoyl-sn-glycerol 3-phosphate + H+ + Tetradecenoate (n-C14:1)  (periplasm)
   Genes: PldA
   MetaNetX MNXR102991

166. Lysophospholipase L1 (2-acylglycerophosphotidate, n-C14:1) (periplasm), EC 3.1.1.5
   1-tetradec-7-enoyl-sn-glycerol 3-phosphate + H2O -> Glycerol 3-phosphate + H+ + Tetradecenoate (n-C14:1)  (periplasm)
   Genes: TesA
   MetaNetX MNXR101143

167. Phospholipase A1 (phosphatidylglycerol, n-C14:1) (periplasm)
   H2O + Phosphatidylglycerol (ditetradec-7-enoyl, n-C14:1) -> 2-Acyl-sn-glycero-3-phosphoglycerol (n-C14:1) + H+ + Tetradecenoate (n-C14:1)  (periplasm)
   Genes: PldA
   MetaNetX MNXR102983

168. Phospholipase A2 (phosphatidylglycerol, n-C14:1) (periplasm)
   H2O + Phosphatidylglycerol (ditetradec-7-enoyl, n-C14:1) -> 1-Acyl-sn-glycero-3-phosphoglycerol (n-C14:1) + H+ + Tetradecenoate (n-C14:1)  (periplasm)
   Genes: PldA
   MetaNetX MNXR103005

169. Lysophospholipase L1 (2-acylglycerophosphoglycerol, n-C14:1) (periplasm)
   1-Acyl-sn-glycero-3-phosphoglycerol (n-C14:1) + H2O -> Glycerophosphoglycerol + H+ + Tetradecenoate (n-C14:1)  (periplasm)
   Genes: TesA
   MetaNetX MNXR101157

170. Cardiolipin synthase (periplasmic, n-C16:0)
   2 Phosphatidylglycerol (dihexadecanoyl, n-C16:0) <-> Cardiolipin (tetrahexadecanoyl, n-C16:0) + Glycerol  (periplasm)
   Genes: YbhO or Cls
   MetaNetX MNXR96784

171. Cardiolipin hydrolase (periplasm, n-C16:0)
   Cardiolipin (tetrahexadecanoyl, n-C16:0) + H2O -> H+ + 1,2-dihexadecanoyl-sn-glycerol 3-phosphate + Phosphatidylglycerol (dihexadecanoyl, n-C16:0)  (periplasm)
   MetaNetX MNXR96777

172. Phosphatidate phosphatase (periplasmic, n-C16:0), EC 3.1.3.4
   H2O + 1,2-dihexadecanoyl-sn-glycerol 3-phosphate -> 1,2-Diacyl-sn-glycerol (dihexadecanoyl, n-C16:0) + Phosphate  (periplasm)
   Genes: PgpB
   MetaNetX MNXR102350

173. Phospholipase A1 (phosphatidate, n-C16:0) (periplasm), EC 3.1.1.32
   H2O + 1,2-dihexadecanoyl-sn-glycerol 3-phosphate -> 2-hexadecanoyl-sn-glycerol 3-phosphate + Hexadecanoate (n-C16:0)  (periplasm)
   Genes: PldA
   MetaNetX MNXR102970

174. Phospholipase A2 (phosphatidate, n-C16:0) (periplasm), EC 3.1.1.4
   H2O + 1,2-dihexadecanoyl-sn-glycerol 3-phosphate -> 1-hexadecanoyl-sn-glycerol 3-phosphate + H+ + Hexadecanoate (n-C16:0)  (periplasm)
   Genes: PldA
   MetaNetX MNXR102992

175. Lysophospholipase L1 (2-acylglycerophosphotidate, n-C16:0) (periplasm), EC 3.1.1.5
   1-hexadecanoyl-sn-glycerol 3-phosphate + H2O -> Glycerol 3-phosphate + H+ + Hexadecanoate (n-C16:0)  (periplasm)
   Genes: TesA
   MetaNetX MNXR101144

176. Apolipoprotein N-acyltransferase (phosphatidylglycerol, periplasm)
   Applipoprotein + Phosphatidylglycerol (dihexadecanoyl, n-C16:0) -> 2-Acyl-sn-glycero-3-phosphoglycerol (n-C16:0) + Lipoprotein  (periplasm)
   Genes: Lnt and Lpp
   MetaNetX MNXR95784

177. Phospholipase A1 (phosphatidylglycerol, n-C16:0) (periplasm)
   H2O + Phosphatidylglycerol (dihexadecanoyl, n-C16:0) -> 2-Acyl-sn-glycero-3-phosphoglycerol (n-C16:0) + H+ + Hexadecanoate (n-C16:0)  (periplasm)
   Genes: PldA
   MetaNetX MNXR102984

178. Phospholipase A2 (phosphatidylglycerol, n-C16:0) (periplasm)
   H2O + Phosphatidylglycerol (dihexadecanoyl, n-C16:0) -> 1-Acyl-sn-glycero-3-phosphoglycerol (n-C16:0) + H+ + Hexadecanoate (n-C16:0)  (periplasm)
   Genes: PldA
   MetaNetX MNXR103006

179. Lysophospholipase L1 (2-acylglycerophosphoglycerol, n-C16:0) (periplasm)
   1-Acyl-sn-glycero-3-phosphoglycerol (n-C16:0) + H2O -> Glycerophosphoglycerol + H+ + Hexadecanoate (n-C16:0)  (periplasm)
   Genes: TesA
   MetaNetX MNXR101158

180. Cardiolipin synthase (periplasmic, n-C16:1)
   2 Phosphatidylglycerol (dihexadec-9-enoyl, n-C16:1) <-> Cardiolipin (tetrahexadec-9-enoyl, n-C16:1) + Glycerol  (periplasm)
   Genes: Cls or YbhO
   MetaNetX MNXR96786

181. Cardiolipin hydrolase (periplasm, n-C16:1)
   Cardiolipin (tetrahexadec-9-enoyl, n-C16:1) + H2O -> H+ + 1,2-dihexadec-9-enoyl-sn-glycerol 3-phosphate + Phosphatidylglycerol (dihexadec-9-enoyl, n-C16:1)  (periplasm)
   MetaNetX MNXR96778

182. Phosphatidate phosphatase (periplasmic, n-C16:1)
   H2O + 1,2-dihexadec-9-enoyl-sn-glycerol 3-phosphate -> 1,2-Diacyl-sn-glycerol (dihexadec-9-enoyl, n-C16:1) + Phosphate  (periplasm)
   Genes: PgpB
   MetaNetX MNXR102353

183. Phospholipase A1 (phosphatidate, n-C16:1) (periplasm)
   H2O + 1,2-dihexadec-9-enoyl-sn-glycerol 3-phosphate -> 2-hexadec-9-enoyl-sn-glycerol 3-phosphate + Hexadecenoate (n-C16:1)  (periplasm)
   Genes: PldA
   MetaNetX MNXR102971

184. Phospholipase A2 (phosphatidate, n-C16:1) (periplasm)
   H2O + 1,2-dihexadec-9-enoyl-sn-glycerol 3-phosphate -> 1-hexadec-9-enoyl-sn-glycerol 3-phosphate + H+ + Hexadecenoate (n-C16:1)  (periplasm)
   Genes: PldA
   MetaNetX MNXR102993

185. Lysophospholipase L1 (2-acylglycerophosphotidate, n-C16:1) (periplasm)
   1-hexadec-9-enoyl-sn-glycerol 3-phosphate + H2O -> Glycerol 3-phosphate + H+ + Hexadecenoate (n-C16:1)  (periplasm)
   Genes: TesA
   MetaNetX MNXR101145

186. Phospholipase A1 (phosphatidylglycerol, n-C16:1) (periplasm)
   H2O + Phosphatidylglycerol (dihexadec-9-enoyl, n-C16:1) -> 2-Acyl-sn-glycero-3-phosphoglycerol (n-C16:1) + H+ + Hexadecenoate (n-C16:1)  (periplasm)
   Genes: PldA
   MetaNetX MNXR102985

187. Phospholipase A2 (phosphatidylglycerol, n-C16:1) (periplasm)
   H2O + Phosphatidylglycerol (dihexadec-9-enoyl, n-C16:1) -> 1-Acyl-sn-glycero-3-phosphoglycerol (n-C16:1) + H+ + Hexadecenoate (n-C16:1)  (periplasm)
   Genes: PldA
   MetaNetX MNXR103007

188. Lysophospholipase L1 (2-acylglycerophosphoglycerol, n-C16:1) (periplasm)
   1-Acyl-sn-glycero-3-phosphoglycerol (n-C16:1) + H2O -> Glycerophosphoglycerol + H+ + Hexadecenoate (n-C16:1)  (periplasm)
   Genes: TesA
   MetaNetX MNXR101159

189. Cardiolipin synthase (periplasmic, n-C18:0)
   2 Phosphatidylglycerol (dioctadecanoyl, n-C18:0) <-> Cardiolipin (tetraoctadecanoyl, n-C18:0) + Glycerol  (periplasm)
   Genes: YbhO or Cls
   MetaNetX MNXR96787

190. Cardiolipin hydrolase (periplasm, n-C18:0)
   Cardiolipin (tetraoctadecanoyl, n-C18:0) + H2O -> H+ + 1,2-dioctadecanoyl-sn-glycerol 3-phosphate + Phosphatidylglycerol (dioctadecanoyl, n-C18:0)  (periplasm)
   MetaNetX MNXR96779

191. Phosphatidate phosphatase (periplasmic, n-C18:0)
   H2O + 1,2-dioctadecanoyl-sn-glycerol 3-phosphate -> 1,2-Diacyl-sn-glycerol (dioctadecanoyl, n-C18:0) + Phosphate  (periplasm)
   Genes: PgpB
   MetaNetX MNXR102354

192. Phospholipase A1 (phosphatidate, n-C18:0) (periplasm), EC 3.1.1.32
   H2O + 1,2-dioctadecanoyl-sn-glycerol 3-phosphate -> 2-octadecanoyl-sn-glycerol 3-phosphate + Octadecanoate (n-C18:0)  (periplasm)
   Genes: PldA
   MetaNetX MNXR102972

193. Phospholipase A2 (phosphatidate, n-C18:0) (periplasm), EC 3.1.1.4
   H2O + 1,2-dioctadecanoyl-sn-glycerol 3-phosphate -> 1-octadecanoyl-sn-glycerol 3-phosphate + H+ + Octadecanoate (n-C18:0)  (periplasm)
   Genes: PldA
   MetaNetX MNXR102994

194. Lysophospholipase L1 (2-acylglycerophosphotidate, n-C18:0) (periplasm), EC 3.1.1.5
   1-octadecanoyl-sn-glycerol 3-phosphate + H2O -> Glycerol 3-phosphate + H+ + Octadecanoate (n-C18:0)  (periplasm)
   Genes: TesA
   MetaNetX MNXR101146

195. Phospholipase A1 (phosphatidylglycerol, n-C18:0) (periplasm)
   H2O + Phosphatidylglycerol (dioctadecanoyl, n-C18:0) -> 2-Acyl-sn-glycero-3-phosphoglycerol (n-C18:0) + H+ + Octadecanoate (n-C18:0)  (periplasm)
   Genes: PldA
   MetaNetX MNXR102986

196. Phospholipase A2 (phosphatidylglycerol, n-C18:0) (periplasm)
   H2O + Phosphatidylglycerol (dioctadecanoyl, n-C18:0) -> 1-Acyl-sn-glycero-3-phosphoglycerol (n-C18:0) + H+ + Octadecanoate (n-C18:0)  (periplasm)
   Genes: PldA
   MetaNetX MNXR103008

197. Lysophospholipase L1 (2-acylglycerophosphoglycerol, n-C18:0) (periplasm)
   1-Acyl-sn-glycero-3-phosphoglycerol (n-C18:0) + H2O -> Glycerophosphoglycerol + H+ + Octadecanoate (n-C18:0)  (periplasm)
   Genes: TesA
   MetaNetX MNXR101160

198. Cardiolipin synthase (periplasmic, n-C18:1)
   2 Phosphatidylglycerol (dioctadec-11-enoyl, n-C18:1) <-> Cardiolipin (tetraoctadec-11-enoyl, n-C18:1) + Glycerol  (periplasm)
   Genes: YbhO or Cls
   MetaNetX MNXR96788

199. Cardiolipin hydrolase (periplasm, n-C18:1)
   Cardiolipin (tetraoctadec-11-enoyl, n-C18:1) + H2O -> H+ + 1,2-dioctadec-11-enoyl-sn-glycerol 3-phosphate + Phosphatidylglycerol (dioctadec-11-enoyl, n-C18:1)  (periplasm)
   MetaNetX MNXR96780

200. Phosphatidate phosphatase (periplasmic, n-C18:1)
   H2O + 1,2-dioctadec-11-enoyl-sn-glycerol 3-phosphate -> 1,2-Diacyl-sn-glycerol (dioctadec-11-enoyl, n-C18:1) + Phosphate  (periplasm)
   Genes: PgpB
   MetaNetX MNXR102356

201. Phospholipase A1 (phosphatidate, n-C18:1) (periplasm)
   H2O + 1,2-dioctadec-11-enoyl-sn-glycerol 3-phosphate -> 2-octadec-11-enoyl-sn-glycerol 3-phosphate + Octadecenoate (n-C18:1)  (periplasm)
   Genes: PldA
   MetaNetX MNXR102973

202. Phospholipase A2 (phosphatidate, n-C18:1) (periplasm)
   H2O + 1,2-dioctadec-11-enoyl-sn-glycerol 3-phosphate -> 1-octadec-11-enoyl-sn-glycerol 3-phosphate + H+ + Octadecenoate (n-C18:1)  (periplasm)
   Genes: PldA
   MetaNetX MNXR102995

203. Lysophospholipase L1 (2-acylglycerophosphotidate, n-C18:1) (periplasm)
   1-octadec-11-enoyl-sn-glycerol 3-phosphate + H2O -> Glycerol 3-phosphate + H+ + Octadecenoate (n-C18:1)  (periplasm)
   Genes: TesA
   MetaNetX MNXR101147

204. Phospholipase A1 (phosphatidylglycerol, n-C18:1) (periplasm)
   H2O + Phosphatidylglycerol (dioctadec-11-enoyl, n-C18:1) -> 2-Acyl-sn-glycero-3-phosphoglycerol (n-C18:1) + H+ + Octadecenoate (n-C18:1)  (periplasm)
   Genes: PldA
   MetaNetX MNXR102987

205. Phospholipase A2 (phosphatidylglycerol, n-C18:1) (periplasm)
   H2O + Phosphatidylglycerol (dioctadec-11-enoyl, n-C18:1) -> 1-Acyl-sn-glycero-3-phosphoglycerol (n-C18:1) + H+ + Octadecenoate (n-C18:1)  (periplasm)
   Genes: PldA
   MetaNetX MNXR103009

206. Lysophospholipase L1 (2-acylglycerophosphoglycerol, n-C18:1) (periplasm)
   1-Acyl-sn-glycero-3-phosphoglycerol (n-C18:1) + H2O -> Glycerophosphoglycerol + H+ + Octadecenoate (n-C18:1)  (periplasm)
   Genes: TesA
   MetaNetX MNXR101161

207. Phosphatidylglycerol phosphate phosphatase (periplasm, n-C14:0)
   H2O + Phosphatidylglycerophosphate (ditetradecanoyl, n-C14:0) -> Phosphatidylglycerol (ditetradecanoyl, n-C14:0) + Phosphate  (periplasm)
   Genes: PgpA or PgpB
   MetaNetX MNXR102561

208. Phosphatidylglycerol phosphate phosphatase (periplasm, n-C14:1)
   H2O + Phosphatidylglycerophosphate (ditetradec-7-enoyl, n-C14:1) -> Phosphatidylglycerol (ditetradec-7-enoyl, n-C14:1) + Phosphate  (periplasm)
   Genes: PgpA or PgpB
   MetaNetX MNXR102562

209. Phosphatidylglycerol phosphate phosphatase (periplasm, n-C16:0), EC 3.1.3.27
   H2O + Phosphatidylglycerophosphate (dihexadecanoyl, n-C16:0) -> Phosphatidylglycerol (dihexadecanoyl, n-C16:0) + Phosphate  (periplasm)
   Genes: PgpA or PgpB
   MetaNetX MNXR102563

210. Phospholipase A1 (phosphatidylethanolamine, n-C12:0) (periplasm)
   H2O + Phosphatidylethanolamine (didodecanoyl, n-C12:0) -> 2-Acyl-sn-glycero-3-phosphoethanolamine (n-C12:0) + Dodecanoate (n-C12:0) + H+  (periplasm)
   Genes: PldA
   MetaNetX MNXR102974

211. Phosphatidylglycerol phosphate phosphatase (periplasm, n-C16:1), EC 3.1.3.27
   H2O + Phosphatidylglycerophosphate (dihexadec-9-enoyl, n-C16:1) -> Phosphatidylglycerol (dihexadec-9-enoyl, n-C16:1) + Phosphate  (periplasm)
   Genes: PgpA or PgpB
   MetaNetX MNXR102565

212. Phosphatidylglycerol phosphate phosphatase (periplasm, n-C18:0), EC 3.1.3.27
   H2O + Phosphatidylglycerophosphate (dioctadecanoyl, n-C18:0) -> Phosphatidylglycerol (dioctadecanoyl, n-C18:0) + Phosphate  (periplasm)
   Genes: PgpA or PgpB
   MetaNetX MNXR102566

213. Phosphatidylglycerol phosphate phosphatase (periplasm, n-C18:1), EC 3.1.3.27
   H2O + Phosphatidylglycerophosphate (dioctadec-11-enoyl, n-C18:1) -> Phosphatidylglycerol (dioctadec-11-enoyl, n-C18:1) + Phosphate  (periplasm)
   Genes: PgpA or PgpB
   MetaNetX MNXR102567

214. Phospholipase A1 (phosphatidylethanolamine, n-C14:0) (periplasm)
   H2O + Phosphatidylethanolamine (ditetradecanoyl, n-C14:0) -> 2-Acyl-sn-glycero-3-phosphoethanolamine (n-C14:0) + H+ + Tetradecanoate (n-C14:0)  (periplasm)
   Genes: PldA
   MetaNetX MNXR102975

215. Phospholipase A1 (phosphatidylethanolamine, n-C14:1) (periplasm)
   H2O + Phosphatidylethanolamine (ditetradec-7-enoyl, n-C14:1) -> 2-Acyl-sn-glycero-3-phosphoethanolamine (n-C14:1) + H+ + Tetradecenoate (n-C14:1)  (periplasm)
   Genes: PldA
   MetaNetX MNXR102976

216. Phospholipase A1 (phosphatidylethanolamine, n-C16:0) (periplasm), EC 3.1.1.32
   H2O + Phosphatidylethanolamine (dihexadecanoyl, n-C16:0) -> 2-Acyl-sn-glycero-3-phosphoethanolamine (n-C16:0) + H+ + Hexadecanoate (n-C16:0)  (periplasm)
   Genes: PldA
   MetaNetX MNXR102977

217. Phospholipase A1 (phosphatidylethanolamine, n-C16:1) (periplasm)
   H2O + Phosphatidylethanolamine (dihexadec-9enoyl, n-C16:1) -> 2-Acyl-sn-glycero-3-phosphoethanolamine (n-C16:1) + H+ + Hexadecenoate (n-C16:1)  (periplasm)
   Genes: PldA
   MetaNetX MNXR102978

218. Phospholipase A1 (phosphatidylethanolamine, n-C18:0) (periplasm), EC 3.1.1.32
   H2O + Phosphatidylethanolamine (dioctadecanoyl, n-C18:0) -> 2-Acyl-sn-glycero-3-phosphoethanolamine (n-C18:0) + H+ + Octadecanoate (n-C18:0)  (periplasm)
   Genes: PldA
   MetaNetX MNXR102979

219. Phospholipase A1 (phosphatidylethanolamine, n-C18:1) (periplasm)
   H2O + Phosphatidylethanolamine (dioctadec-11-enoyl, n-C18:1) -> 2-Acyl-sn-glycero-3-phosphoethanolamine (n-C18:1) + H+ + Octadecenoate (n-C18:1)  (periplasm)
   Genes: PldA
   MetaNetX MNXR102980

220. Phospholipase A2 (phosphatidylethanolamine, n-C12:0) (periplasm)
   H2O + Phosphatidylethanolamine (didodecanoyl, n-C12:0) -> 1-Acyl-sn-glycero-3-phosphoethanolamine (n-C12:0) + Dodecanoate (n-C12:0) + H+  (periplasm)
   Genes: PldA
   MetaNetX MNXR102996

221. Lysophospholipase L1 (2-acylglycerophosphoethanolamine, n-C12:0) (periplasm)
   1-Acyl-sn-glycero-3-phosphoethanolamine (n-C12:0) + H2O -> Dodecanoate (n-C12:0) + Sn-Glycero-3-phosphoethanolamine + H+  (periplasm)
   Genes: TesA
   MetaNetX MNXR101148

222. Glycerophosphodiester phosphodiesterase (Glycerophosphoethanolamine), EC 3.1.4.46, 3.1.4.2
   Sn-Glycero-3-phosphoethanolamine + H2O -> Ethanolamine + Glycerol 3-phosphate + H+  (periplasm)
   Genes: GlpQ
   Rhea 29320, 29322; KEGG R01470; MetaNetX MNXR100411

223. Phospholipase A2 (phosphatidylethanolamine, n-C14:0) (periplasm)
   H2O + Phosphatidylethanolamine (ditetradecanoyl, n-C14:0) -> 1-Acyl-sn-glycero-3-phosphoethanolamine (n-C14:0) + H+ + Tetradecanoate (n-C14:0)  (periplasm)
   Genes: PldA
   MetaNetX MNXR102997

224. Lysophospholipase L1 (2-acylglycerophosphoethanolamine, n-C14:0) (periplasm)
   1-Acyl-sn-glycero-3-phosphoethanolamine (n-C14:0) + H2O -> Sn-Glycero-3-phosphoethanolamine + H+ + Tetradecanoate (n-C14:0)  (periplasm)
   Genes: TesA
   MetaNetX MNXR101149

225. Phospholipase A2 (phosphatidylethanolamine, n-C14:1) (periplasm)
   H2O + Phosphatidylethanolamine (ditetradec-7-enoyl, n-C14:1) -> 1-Acyl-sn-glycero-3-phosphoethanolamine (n-C14:1) + H+ + Tetradecenoate (n-C14:1)  (periplasm)
   Genes: PldA
   MetaNetX MNXR102998

226. Lysophospholipase L1 (2-acylglycerophosphoethanolamine, n-C14:1) (periplasm)
   1-Acyl-sn-glycero-3-phosphoethanolamine (n-C14:1) + H2O -> Sn-Glycero-3-phosphoethanolamine + H+ + Tetradecenoate (n-C14:1)  (periplasm)
   Genes: TesA
   MetaNetX MNXR101150

227. Phospholipase A2 (phosphatidylethanolamine, n-C16:0) (periplasm)
   H2O + Phosphatidylethanolamine (dihexadecanoyl, n-C16:0) -> 1-Acyl-sn-glycero-3-phosphoethanolamine (n-C16:0) + H+ + Hexadecanoate (n-C16:0)  (periplasm)
   Genes: PldA
   MetaNetX MNXR102999

228. Lysophospholipase L1 (2-acylglycerophosphoethanolamine, n-C16:0) (periplasm)
   1-Acyl-sn-glycero-3-phosphoethanolamine (n-C16:0) + H2O -> Sn-Glycero-3-phosphoethanolamine + H+ + Hexadecanoate (n-C16:0)  (periplasm)
   Genes: TesA
   Rhea 40891, 40893; MetaNetX MNXR101151

229. Phospholipase A2 (phosphatidylethanolamine, n-C16:1) (periplasm)
   H2O + Phosphatidylethanolamine (dihexadec-9enoyl, n-C16:1) -> 1-Acyl-sn-glycero-3-phosphoethanolamine (n-C16:1) + H+ + Hexadecenoate (n-C16:1)  (periplasm)
   Genes: PldA
   MetaNetX MNXR103000

230. Lysophospholipase L1 (2-acylglycerophosphoethanolamine, n-C16:1) (periplasm)
   1-Acyl-sn-glycero-3-phosphoethanolamine (n-C16:1) + H2O -> Sn-Glycero-3-phosphoethanolamine + H+ + Hexadecenoate (n-C16:1)  (periplasm)
   Genes: TesA
   MetaNetX MNXR101152

231. Phospholipase A2 (phosphatidylethanolamine, n-C18:0) (periplasm)
   H2O + Phosphatidylethanolamine (dioctadecanoyl, n-C18:0) -> 1-Acyl-sn-glycero-3-phosphoethanolamine (n-C18:0) + H+ + Octadecanoate (n-C18:0)  (periplasm)
   Genes: PldA
   MetaNetX MNXR143296

232. Lysophospholipase L1 (2-acylglycerophosphoethanolamine, n-C18:0) (periplasm)
   1-Acyl-sn-glycero-3-phosphoethanolamine (n-C18:0) + H2O -> Sn-Glycero-3-phosphoethanolamine + H+ + Octadecanoate (n-C18:0)  (periplasm)
   Genes: TesA
   MetaNetX MNXR143196

233. Phospholipase A2 (phosphatidylethanolamine, n-C18:1) (periplasm)
   H2O + Phosphatidylethanolamine (dioctadec-11-enoyl, n-C18:1) -> 1-Acyl-sn-glycero-3-phosphoethanolamine (n-C18:1) + H+ + Octadecenoate (n-C18:1)  (periplasm)
   Genes: PldA
   MetaNetX MNXR103002

234. Lysophospholipase L1 (2-acylglycerophosphoethanolamine, n-C18:1) (periplasm)
   1-Acyl-sn-glycero-3-phosphoethanolamine (n-C18:1) + H2O -> Sn-Glycero-3-phosphoethanolamine + H+ + Octadecenoate (n-C18:1)  (periplasm)
   Genes: TesA
   MetaNetX MNXR101154

Subsystem: Glycerophospholipid metabolism